Organism: Homo sapiens

Complexes listed under this subunit:
- [this subunit] x2 [PDB; PDB:3f2k, PDB:3k9k, PDB:3k9j]

Subunit: SETMAR